Left side:
- 2-chloromaleylacetate: CHEBI:231622; formula C6H3ClO5, charge -2
- NADH [NADH(2−)]: CHEBI:57945; formula C21H27N7O14P2, charge -2; SMILES NC(=O)C1=CN([C@@H]2O[C@H](COP(=O)([O-])OP(=O)([O-])OC[C@H]3O[C@@H](n4cnc5c(N)ncnc54)[C@H](O)[C@@H]3O)[C@@H](O)[C@H]2O)C=CC1
Right side:
- maleylacetate: CHEBI:16468; formula C6H4O5, charge -2; SMILES O=C([O-])/C=C\C(=O)CC(=O)[O-]
- chloride: CHEBI:17996; formula Cl, charge -1; SMILES [Cl-]
- NAD(+) [NAD(1−)]: CHEBI:57540; formula C21H26N7O14P2, charge -1; SMILES NC(=O)c1ccc[n+]([C@@H]2O[C@H](COP(=O)([O-])OP(=O)([O-])OC[C@H]3O[C@@H](n4cnc5c(N)ncnc54)[C@H](O)[C@@H]3O)[C@@H](O)[C@H]2O)c1
Status: approved, chemically balanced.

Enzymes curated in Swiss-Prot (1 proteins, 1 organisms):
- Sphingobium chlorophenolicum: pcpE, Maleylacetate reductase (Q8KN40; physiological direction left-to-right; experimental; PMID:29273747, PMID:12169590)

Literature: PMID:29273747, PMID:7814320

These participants make up RHEA:87507: 2-chloromaleylacetate + NADH = maleylacetate + chloride + NAD(+)
Cross-references: KEGG R05355
